Reaction: dTDP-3-dimethylamino-3,4,6-trideoxy-D-glucose + 3-O-Mycarosylerythronolide B <-> dTDP + Erythromycin D (SABIO-RK)